MNXR101742: Methanesulfonate exchange

Reaction: methanesulfonate (MNXM1485) [side 1] = methanesulfonate (MNXM1485) [side 2]
Mass and charge balanced. Transport between compartments.
Compounds:
- methanesulfonate (MNXM1485; chebi:25224), CH3O3S, charge -1, SMILES [H]C([H])([H])S(=O)(=O)[O-]

The same reaction in each source database:
- BiGG EX_mso3_e (Methanesulfonate exchange): Methanesulfonate [model boundary] = Methanesulfonate [extracellular]
- BiGG MSO3tex (Methanesulfonate transport via diffusion (extracellular to periplasm)): Methanesulfonate [periplasm] = Methanesulfonate [extracellular]
- ModelSEED rxn08960 (methanesulfonate transport via diffusion (extracellular to periplasm); MSO3tex; methanesulfonate transport via diffusion): methanesulfonate [inside] = methanesulfonate [outside]
- VMH MSO3tex: methanesulfonate [extracellular] => methanesulfonate [periplasm]
